Reaction: 1,2-Diacyl-sn-glycerol(18:1(9Z)/20:5(5Z,8Z,11Z,14Z,17Z)) (MNXM1091549) + Phosphatidylcholine(16:0/22:6(4Z,7Z,10Z,13Z,16Z,19Z)) (MNXM1093731) = 1-16:0-2-lysophosphatidylcholine (MNXM1091649) + Triacylglycerol (18:1(9Z)/20:5(5Z,8Z,11Z,14Z,17Z)/22:6(4Z,7Z,10Z,13Z,16Z,19Z)) (MNXM1094219)
Not balanced or not checked.

The same reaction in each source database:
- BiGG: 1-16:0-2-lysophosphatidylcholine + Triacylglycerol (18:1(9Z)/20:5(5Z,8Z,11Z,14Z,17Z)/22:6(4Z,7Z,10Z,13Z,16Z,19Z)) = 1,2-Diacyl-sn-glycerol(18:1(9Z)/20:5(5Z,8Z,11Z,14Z,17Z)) + Phosphatidylcholine(16:0/22:6(4Z,7Z,10Z,13Z,16Z,19Z))

Names: Phospholipid: diacylglycerol acyltransferase (18:1(9Z)/20:5(5Z,8Z,11Z,14Z,17Z)/22:6(4Z,7Z,10Z,13Z,16Z,19Z))

Source identifiers: BiGG PLDAGAT_OLE_EPA_DHA_PC_2_c
MetaNetX MNXR161773
